Ortholog: glutamate receptor ionotropic, NMDA 1
KEGG ortholog K05208
Symbol: GRIN1

Pathways
* Ras signaling pathway (map04014)
* Rap1 signaling pathway (map04015)
* Calcium signaling pathway (map04020)
* cAMP signaling pathway (map04024)
* Neuroactive ligand-receptor interaction (map04080)
* Neuroactive ligand signaling (map04082)
* Circadian entrainment (map04713)
* Long-term potentiation (map04720)
* Glutamatergic synapse (map04724)
* map04900 (map04900)
* Alzheimer disease (map05010)
* Amyotrophic lateral sclerosis (map05014)
* Huntington disease (map05016)
* Spinocerebellar ataxia (map05017)
* Prion disease (map05020)
* Pathways of neurodegeneration - multiple diseases (map05022)
* Cocaine addiction (map05030)
* Amphetamine addiction (map05031)
* Nicotine addiction (map05033)
* Alcoholism (map05034)

Diseases
* Early infantile epileptic encephalopathy (H00606)
* Autosomal dominant intellectual developmental disorder (H00773)
* Neurodevelopmental disorder with glutamatergic synapse dysfunction (H02705)
* Neurodevelopmental disorder with or without hyperkinetic movements and seizures (H02865)

Functional classification
* KEGG Orthology (KO) > Brite Hierarchies > Protein families: signaling and cellular processes > Ion channels
* Ion channels > Ligand-gated channels > Glutamate (ionotropic)

Genes in model organisms
* Homo sapiens (human): GRIN1
* Mus musculus (house mouse): Grin1
* Drosophila melanogaster (fruit fly): Nmdar1
* Caenorhabditis elegans (nematode): nmr-1
* Rattus norvegicus (rat): Grin1
* Danio rerio (zebrafish): grin1b, grin1a

Cross-references
* GO: 0004972 0005234
* TC: 1.A.10.1.6 1.A.10.1.12

References
* Planells-Cases R et al. Molecular cloning, functional expression, and pharmacological characterization of an N-methyl-D-aspartate receptor subunit from human brain. Proc Natl Acad Sci U S A 90:5057-61 (1993) PMID:7685113
